MNXR170783: reaction in the MetaNetX namespace

Reaction: 6 oxidized [2Fe-2S]-[ferredoxin] (MNXM1089881) + formate (MNXM39) + 4,4-dimethyl-8,14-cholestadien-3beta-ol (MNXM731211) + 4 H2O (WATER) = 6 reduced [2Fe-2S]-[ferredoxin] (MNXM1089882) + 24,25-dihydrolanosterol (MNXM4307) + 3 O2 (MNXM735438)
Not balanced or not checked.

The same reaction in each source database:
- Rhea 56760: 24,25-dihydrolanosterol + 6 reduced [2Fe-2S]-[ferredoxin] + 3 O2 + 5 H(+) = 4,4-dimethyl-8,14-cholestadien-3beta-ol + formate + 6 oxidized [2Fe-2S]-[ferredoxin] + 4 H2O
